Relations of Homo sapiens SLBP in PhosphoSitePlus, through Pathway Commons

SLBP has its phosphorylation controlled by CDK1 [PMID 12588979, 18490441, 22907757, 23186163, 23286197, 23749302 and 2 more]; CSNK2A1 [PMID 12588979, 18490441, 22907757, 24719451, 27254819].